Web-accessible pathway navigator
BioPP: a tool for web-publication of biological networks. Ganesh A Viswanathan, et al. BMC Bioinformatics. 2007;8:168-168. PMC1885811, F4

The web-accessible pathway navigator. A sample pathway is shown that represents part of the viral activated signaling pathways in human dendritic immune cells. The entities and links shown in the pathway are clickable to display the corresponding annotations. The content of the individual frames, which are indicated by roman numerals, are as follows: I – Help link. II – brief author provided description of the pathway and contact information for suggesting pathway revisions. III – link for the pathway legend (from CellDesigner), and links for collated lists of the annotations for interactions, protein, genes, and RNAs in the network. IV.1 navigating zoom rectangle. Dragging the zoom rectangle or clicking inside the index window (IV.2) displays the appropriate section of the pathway in IV.3. The arrow in IV.1 is a toggle button to hide/unhide the index window. The zoom facilitates navigating, particularly when the network map is large and fine-grain. V, VII, VIII, IX – sorted, hyperlinked lists of all the interactions, proteins, genes and RNAs, respectively. Clicking on a hyperlink displays the annotations in the annotation frame (VI). Links to the Entrez gene pages and the appropriate page of a public wiki-based discussion forum also launch new windows. VI – annotation frame which displays selected annotations. Clicking an interaction displays the annotations. Clicking a PMID opens a separate PubMed window for that citation.

Candidate Homo sapiens genes, from OCR of the figure and alias matching: AMTN, AN, TIRAP, TRA, TRADD, TAB2, RIGI, TRAF6
